GalR regulon
Vibrio angustum S14, RegPrecise 3

Biological process: Galactose utilization
Effector: Galactose
Regulator family: LacI
Regulator locus tag: VAS14_15144
Regulog: GalR - Vibrionales
Regulator type: Transcription factor
Regulation mode: repressor
Size: 4 genes in 1 operons
Method: comparative genomics reconstruction; positions are relative to the first gene's start codon

Regulated operons:
Operon galE-galT-galK-galM
  Site: AAATGTAAACGTTTACACAA at -131 (score 6.4)
  galE (VAS14_15124): UDP-glucose 4-epimerase (EC 5.1.3.2)
  galT (VAS14_15129): Galactose-1-phosphate uridylyltransferase (EC 2.7.7.12)
  galK (VAS14_15134): Galactokinase (EC 2.7.1.6)
  galM (VAS14_15139): Aldose 1-epimerase (EC 5.1.3.3)
